Curated chemical-gene interactions, Comparative Toxicogenomics Database (part 2 of 6)
Organism: Homo sapiens

- the compound promotes the reaction [Fluorouracil results in increased expression of CDKN1A mRNA] (PMID 19764996)
- the compound promotes the reaction [(+)-JQ1 compound results in increased expression of CDKN1A mRNA] (PMID 25307878)
- the compound promotes the reaction [(+)-JQ1 compound results in increased expression of CDKN1A protein] (PMID 25307878)
- [TGFB1 protein co-treated with the compound] results in increased expression of CDKN1A protein (PMID 17700525)
- [Decitabine co-treated with 2-(4-morpholinyl)-8-phenyl-4H-1-benzopyran-4-one co-treated with the compound] results in increased expression of CDKN1B mRNA (PMID 18622747)
- [the compound co-treated with TGFB1 protein] affects the localization of CDKN1B protein (PMID 14979923)
- the compound promotes the reaction [Cisplatin results in increased expression of CDKN1B mRNA] (PMID 21092744)
- the compound inhibits the reaction [TP73 protein results in increased expression of CHRNB3 mRNA] (PMID 21245298)
- the compound inhibits the reaction [Acetaldehyde results in increased expression of COL1A2 mRNA] (PMID 11343241)
- [(+)-JQ1 compound co-treated with the compound] affects the expression of CREBRF mRNA (PMID 25307878)
- [(+)-JQ1 compound co-treated with the compound] affects the expression of CXCL8 mRNA (PMID 25307878)
- the compound inhibits the reaction [CXCL8 protein results in increased phosphorylation of RPS6 protein] (PMID 17606477)
- the compound inhibits the reaction [PIK3CA protein modified form results in decreased expression of CXCL8 mRNA] (PMID 27542212)
- [Cyclosporine co-treated with the compound] results in decreased activity of CYP27A1 protein (PMID 17516993)
- the compound affects the reaction [FXN protein affects the reaction [CYP2E1 protein affects the susceptibility to Ethanol]] (PMID 33017621)
- CYP3A4 protein affects the metabolism of the compound (PMID 15707415, 15964407)
- CYP3A4 protein polymorphism affects the metabolism of the compound (PMID 15707415)
- [(+)-JQ1 compound co-treated with the compound] affects the expression of DDIT3 mRNA (PMID 25307878)
- the compound inhibits the reaction [arsenite results in increased expression of DDIT3 mRNA] (PMID 22215663)
- the compound inhibits the reaction [arsenite results in increased expression of DDIT3 protein] (PMID 22215663)
- the compound inhibits the reaction [honokiol results in increased expression of DDIT3 protein] (PMID 33550458)
- [the compound results in decreased activity of MTOR protein] which results in decreased expression of DDIT3 protein (PMID 21321189)
- the compound inhibits the reaction [TP73 protein results in increased expression of DEPTOR mRNA] (PMID 21245298)
- [7-hydroxystaurosporine co-treated with the compound] affects the localization of DIABLO protein (PMID 15767555)
- Boc-D-FMK inhibits the reaction [[the compound co-treated with 7-hydroxystaurosporine] affects the localization of DIABLO protein] (PMID 15767555)
- [Fulvestrant co-treated with the compound] results in decreased expression of DNMT1 mRNA (PMID 19016759)
- [TGFB1 protein co-treated with the compound] results in decreased expression of E2F1 mRNA (PMID 12417722)
- [TGFB1 protein co-treated with the compound] results in decreased expression of E2F1 protein (PMID 12417722)
- the compound inhibits the reaction [EGF protein results in increased phosphorylation of MTOR protein] (PMID 21187475)
- AG 1879 inhibits the reaction [the compound results in increased phosphorylation of EGFR protein] (PMID 19151764)
- [Resveratrol co-treated with the compound] results in decreased phosphorylation of EIF4B protein (PMID 24304514)
- EIF4E protein inhibits the reaction [the compound results in decreased expression of MDM2 protein] (PMID 19560264)
- KIT protein mutant form promotes the reaction [the compound results in decreased phosphorylation of EIF4EBP1 protein] (PMID 16597595)
- the compound affects the reaction [Testosterone results in increased phosphorylation of EIF4EBP1 protein] (PMID 21036700)
- [the compound co-treated with 2-(4-morpholinyl)-8-phenyl-4H-1-benzopyran-4-one] results in decreased phosphorylation of EIF4EBP1 protein (PMID 18622747)
- [the compound co-treated with Cisplatin] results in decreased phosphorylation of EIF4EBP1 protein (PMID 19853261)
- [the compound co-treated with Oxygen deficiency] results in increased phosphorylation of EIF4EBP1 protein (PMID 34717917)
- the compound inhibits the reaction [Cadmium Chloride results in increased phosphorylation of EIF4EBP1 protein] (PMID 18021293)
- the compound inhibits the reaction [Daunorubicin results in increased phosphorylation of EIF4EBP1 protein] (PMID 21898527)
- the compound inhibits the reaction [[[sodium arsenite results in increased abundance of Arsenic] which co-treated with Benzo(a)pyrene] results in increased phosphorylation of EIF4EBP1 protein] (PMID 32802178)
- the compound inhibits the reaction [[trovafloxacin co-treated with TNF protein] results in increased phosphorylation of EIF4EBP1 protein] (PMID 33609687)
- the compound promotes the reaction [Acetaldehyde results in decreased phosphorylation of EIF4EBP1 protein] (PMID 16962100)
- the compound promotes the reaction [Cisplatin results in decreased phosphorylation of EIF4EBP1 protein] (PMID 18058806)
- the compound promotes the reaction [EIF4EBP1 protein binds to 7-methylguanosine triphosphate] (PMID 25940091)
- the compound promotes the reaction [sodium arsenite results in decreased phosphorylation of EIF4EBP1 protein] (PMID 22869613)
- [the compound results in decreased activity of MTOR protein] which results in decreased phosphorylation of EIF4EBP1 protein (PMID 14673156, 20169165)
- the compound results in decreased phosphorylation of and results in increased expression of EIF4EBP1 protein (PMID 23363784)
- sodium arsenite promotes the reaction [the compound results in decreased phosphorylation of EIF4EBP1 protein] (PMID 22869613)
- the compound inhibits the reaction [EIF4G1 protein binds to 7-methylguanosine triphosphate] (PMID 25940091)
- the compound inhibits the reaction [EIF4G1 protein binds to PABPC1 mRNA] (PMID 25940091)
- the compound inhibits the reaction [EIF4G1 protein binds to RPL32 mRNA] (PMID 25940091)
- the compound inhibits the reaction [EIF4G1 protein binds to RPS20 mRNA] (PMID 25940091)
- the compound inhibits the reaction [EIF4G1 protein binds to RPS6 mRNA] (PMID 25940091)
- the compound inhibits the reaction [Palmitic Acid results in increased phosphorylation of ERN1 protein] (PMID 32283200)
- [Fulvestrant co-treated with the compound] results in decreased expression of ESPL1 mRNA (PMID 19016759)
- the compound promotes the reaction [TNF protein results in increased expression of F3 protein] (PMID 19567381)
- the compound inhibits the reaction [TP73 protein results in increased expression of FAXDC2 mRNA] (PMID 21245298)
- [(+)-JQ1 compound co-treated with the compound] affects the expression of FBXO32 mRNA (PMID 25307878)
- the compound inhibits the reaction [TP73 protein results in increased expression of FBXO32 mRNA] (PMID 21245298)
- [Fulvestrant co-treated with the compound] results in decreased expression of FBXO5 mRNA (PMID 19016759)
- 2-(2-amino-3-methoxyphenyl)-4H-1-benzopyran-4-one inhibits the reaction [Arsenic Trioxide inhibits the reaction [the compound results in decreased expression of FCGR1A protein]] (PMID 25758096)
- 2-(2-amino-3-methoxyphenyl)-4H-1-benzopyran-4-one promotes the reaction [the compound results in decreased expression of FCGR1A protein] (PMID 25758096)
- Arsenic Trioxide inhibits the reaction [the compound results in decreased expression of FCGR1A protein] (PMID 25758096)
- the compound inhibits the reaction [TP73 protein results in increased expression of FGF7 mRNA] (PMID 21245298)
- [the compound binds to FKBP1A protein] which results in increased activity of TGFB1 protein (PMID 12417722)
- [Tacrolimus binds to FKBP1A protein] inhibits the reaction [the compound binds to FKBP1A protein] (PMID 10361256)
- the compound inhibits the reaction [TP73 protein results in increased expression of FOLR1 mRNA] (PMID 21245298)
- [Fulvestrant co-treated with the compound] results in decreased expression of FOXM1 mRNA (PMID 19016759)
- the compound promotes the reaction [Cisplatin results in increased expression of and results in increased localization of and results in increased activity of FOXO3 protein] (PMID 21092744)
- the compound results in decreased degradation of and results in increased phosphorylation of FOXO3 protein (PMID 21092744)
- FOXO3A protein results in increased susceptibility to [Cisplatin co-treated with the compound] (PMID 21092744)
- [TGFB1 protein modified form co-treated with the compound] results in increased expression of FOXP3 mRNA (PMID 20844194)
- [TGFB1 protein modified form co-treated with the compound] results in increased expression of FOXP3 protein (PMID 20844194)
- the compound inhibits the reaction [TP73 protein results in increased expression of FTL mRNA] (PMID 21245298)
- the compound promotes the reaction [TP73 protein affects the activity of GCM2 protein] (PMID 21245298)
- [(+)-JQ1 compound co-treated with the compound] affects the expression of GEM mRNA (PMID 25307878)
- the compound inhibits the reaction [puerarin results in increased expression of GPER1 protein] (PMID 27796870)
- the compound inhibits the reaction [Nanotubes, Carbon results in decreased expression of GPX4 protein] (PMID 39033796)
- [the compound results in decreased activity of MTOR protein] which results in increased phosphorylation of GSK3B protein (PMID 17908691)
- GSTT1 gene mutant form results in increased susceptibility to the compound (PMID 12916871)
- [(+)-JQ1 compound co-treated with the compound] affects the expression of HBP1 mRNA (PMID 25307878)
- the compound inhibits the reaction [PIK3CA protein modified form results in decreased expression of HBP1 mRNA] (PMID 27542212)
- the compound inhibits the reaction [TP73 protein affects the activity of HEN1 protein] (PMID 21245298)
- [Curcumin analog co-treated with the compound] inhibits the reaction [Oxygen deficiency results in increased expression of HIF1A protein] (PMID 20554536)
- Oxygen deficiency inhibits the reaction [the compound inhibits the reaction [sodium arsenite results in increased expression of HIF1A protein]] (PMID 27286880)
- the compound inhibits the reaction [4-hydroxyestradiol results in increased expression of HIF1A protein] (PMID 15050414)
- the compound inhibits the reaction [Cadmium Chloride results in increased expression of HIF1A protein] (PMID 21984483, 28302721)
- the compound inhibits the reaction [[Dinoprostone binds to and results in increased activity of PTGER1 protein] which results in increased expression of HIF1A protein] (PMID 20335389)
- the compound inhibits the reaction [IGF1 protein results in increased expression of HIF1A protein] (PMID 15297429, 16682453)
- the compound inhibits the reaction [Oxygen deficiency results in increased expression of HIF1A mRNA] (PMID 19640849)
- the compound inhibits the reaction [Oxygen deficiency results in increased expression of HIF1A protein] (PMID 17968710, 28574600)
- the compound inhibits the reaction [sodium arsenite results in increased expression of HIF1A protein] (PMID 27286880)
- the compound inhibits the reaction [sulprostone results in increased expression of HIF1A protein] (PMID 20335389)
- Curcumin promotes the reaction [the compound results in decreased expression of HK2 protein] (PMID 36640941)
- the compound inhibits the reaction [[Cadmium Chloride results in increased abundance of Cadmium] which results in increased expression of HK2 protein] (PMID 36336208)
- the compound inhibits the reaction [TP73 protein affects the activity of HOXA9 protein] (PMID 21245298)
- the compound inhibits the reaction [HRAS protein mutant form results in increased expression of MIR146A mRNA] (PMID 30619488)
- the compound inhibits the reaction [HRAS protein mutant form results in increased expression of MIR193A-1 mRNA] (PMID 30619488)
- the compound inhibits the reaction [HRAS protein mutant form results in increased phosphorylation of RPS6 protein] (PMID 30619488)
- the compound inhibits the reaction [Ketoglutaric Acids results in increased expression of IBSP protein] (PMID 31051157)
- the compound inhibits the reaction [IFNG protein results in decreased phosphorylation of STAT3 protein] (PMID 16427044)
- [Dexamethasone co-treated with the compound] inhibits the reaction [IGF1 protein results in increased phosphorylation of RPS6KB1 protein] (PMID 15070696)
- [Dexamethasone co-treated with the compound] results in decreased activity of IGF1 protein (PMID 15070696)
- [the compound co-treated with IGF1 protein] results in increased expression of MYH11 protein (PMID 17908691)
- the compound inhibits the reaction [IGF1 protein results in increased phosphorylation of RPS6KB1 protein] (PMID 15297429)
- the compound inhibits the reaction [IGF1 protein results in increased phosphorylation of RPS6 protein] (PMID 15297429)
- the compound inhibits the reaction [IGF1 protein results in increased secretion of IGFBP3 protein] (PMID 16682453)
- the compound inhibits the reaction [IGF1 protein results in increased secretion of VEGFA protein] (PMID 16682453)
- the compound promotes the reaction [IGF1R protein binds to and results in increased phosphorylation of IRS1 protein] (PMID 16227402)
- the compound inhibits the reaction [Lipopolysaccharides results in increased expression of IL10 protein] (PMID 11169223)
- the compound inhibits the reaction [lipoteichoic acid results in increased expression of IL10 protein] (PMID 11169223)
- the compound inhibits the reaction [Peptidoglycan results in increased expression of IL10 protein] (PMID 11169223)
- [Fulvestrant co-treated with the compound] results in decreased expression of IL17RB mRNA (PMID 19016759)
- the compound inhibits the reaction [[Acrolein co-treated with Lipopolysaccharides] results in increased expression of IL18 protein] (PMID 30205151)
- the compound inhibits the reaction [[Acrolein co-treated with Lipopolysaccharides] results in increased expression of IL1B protein] (PMID 30205151)
- [the compound co-treated with 2-(4-morpholinyl)-8-phenyl-4H-1-benzopyran-4-one] inhibits the reaction [IL2 protein results in increased phosphorylation of RB1 protein] (PMID 15778701)
- [the compound co-treated with Ionomycin co-treated with Tetradecanoylphorbol Acetate] results in increased expression of IL2 mRNA (PMID 29594315)
- the compound inhibits the reaction [IL2 protein results in increased phosphorylation of RB1 protein] (PMID 10373522)
- the compound inhibits the reaction [IL2 protein results in increased phosphorylation of RBL2 protein] (PMID 10373522)
- the compound inhibits the reaction [IL2 protein results in increased phosphorylation of RPS6 protein] (PMID 15778701)
- the compound inhibits the reaction [[Ionomycin co-treated with Tetradecanoylphorbol Acetate] results in increased secretion of IL2RA protein] (PMID 8586487)
- the compound inhibits the reaction [Ionomycin results in increased secretion of IL2RA protein] (PMID 8586487)
- the compound inhibits the reaction [Tetradecanoylphorbol Acetate results in increased secretion of IL2RA protein] (PMID 8586487)
- [Dexamethasone co-treated with the compound] inhibits the reaction [IL6 protein results in increased phosphorylation of RPS6KB1 protein] (PMID 15070696)
- [Dexamethasone co-treated with the compound] results in decreased activity of IL6 protein (PMID 15070696)
- [TGFB1 protein modified form co-treated with the compound] results in decreased expression of IL6 mRNA (PMID 20844194)
- [TGFB1 protein modified form co-treated with the compound] results in decreased expression of IL6 protein (PMID 20844194)
- the compound inhibits the reaction [TP73 protein results in increased expression of ING4 mRNA] (PMID 21245298)
- the compound inhibits the reaction [cyanoginosin LR promotes the reaction [INS protein results in increased expression of RPS6KB1 protein modified form]] (PMID 28984034)
- the compound inhibits the reaction [cyanoginosin LR promotes the reaction [INS protein results in increased phosphorylation of IRS1 protein]] (PMID 28984034)
- the compound inhibits the reaction [INS protein promotes the reaction [cyanoginosin LR results in increased expression of RPS6KB1 protein modified form]] (PMID 28984034)
- the compound inhibits the reaction [INS protein promotes the reaction [cyanoginosin LR results in increased phosphorylation of IRS1 protein]] (PMID 28984034)
- the compound inhibits the reaction [INS protein results in increased expression of IRS1 protein modified form] (PMID 20936651)
- the compound inhibits the reaction [INS protein results in increased expression of MAPK1 protein modified form] (PMID 20936651)
- the compound inhibits the reaction [INS protein results in increased expression of MAPK3 protein modified form] (PMID 20936651)
- the compound inhibits the reaction [INS protein results in increased expression of RPS6KB1 protein modified form] (PMID 20936651, 28984034)
- the compound inhibits the reaction [INS protein results in increased phosphorylation of IRS1 protein] (PMID 28984034)
- the compound inhibits the reaction [INS protein results in increased phosphorylation of RPS6 protein] (PMID 28790194)
- the compound inhibits the reaction [Palmitic Acid inhibits the reaction [INS1 protein results in increased uptake of 2-(N-(7-nitrobenz-2-oxa-1,3-diazol-4-yl)amino)-2-deoxyglucose]] (PMID 32283200)
- [(+)-JQ1 compound co-treated with the compound] affects the expression of INSIG1 mRNA (PMID 25307878)
- the compound inhibits the reaction [cyanoginosin LR results in increased phosphorylation of IRS1 protein] (PMID 28984034)
- the compound promotes the reaction [IRS1 protein binds to PIK3R1 protein] (PMID 17908691)
- [the compound results in decreased activity of RPS6KB1 protein] which results in increased activity of IRS1 protein (PMID 17908691)
- 2-(2-amino-3-methoxyphenyl)-4H-1-benzopyran-4-one inhibits the reaction [[the compound co-treated with Arsenic Trioxide] results in increased expression of ITGAM protein] (PMID 25758096)
- [the compound co-treated with Arsenic Trioxide] results in increased expression of ITGAM protein (PMID 25758096)
- the compound promotes the reaction [Tretinoin results in increased localization of and results in increased expression of ITGAM protein] (PMID 20574048)
- the compound inhibits the reaction [TP73 protein results in decreased expression of JMY mRNA] (PMID 21245298)
- the compound inhibits the reaction [Resveratrol inhibits the reaction [Particulate Matter affects the expression of KEAP1 protein]] (PMID 29781141)
- [(+)-JQ1 compound co-treated with the compound] affects the expression of KLHL24 mRNA (PMID 25307878)
- the compound promotes the reaction [Testosterone results in increased expression of KLK2 protein] (PMID 21036700)
- bicalutamide inhibits the reaction [the compound results in increased expression of KLK3 protein] (PMID 18776922)
- L1CAM affects the susceptibility to the compound (PMID 21097529)
- LARP1 protein promotes the reaction [the compound results in decreased expression of RPL32 protein] (PMID 25940091)
- LARP1 protein promotes the reaction [the compound results in decreased expression of RPS20 protein] (PMID 25940091)
- LARP1 protein promotes the reaction [the compound results in decreased expression of RPS6 protein] (PMID 25940091)
- LARP1 protein results in increased susceptibility to the compound (PMID 25940091)
- the compound inhibits the reaction [[MTOR protein binds to RAPTOR protein] which binds to LARP1 protein] (PMID 25940091)
- the compound promotes the reaction [LARP1 protein binds to PABPC1 mRNA] (PMID 25940091)
- the compound promotes the reaction [LARP1 protein binds to RPL32 mRNA] (PMID 25940091)
- the compound promotes the reaction [LARP1 protein binds to RPS20 mRNA] (PMID 25940091)
- the compound promotes the reaction [LARP1 protein binds to RPS6 mRNA] (PMID 25940091)
- LAT2 protein results in increased susceptibility to the compound (PMID 32587277)
- Curcumin inhibits the reaction [the compound results in increased expression of LDHA protein] (PMID 36640941)
- the compound inhibits the reaction [[Cadmium Chloride results in increased abundance of Cadmium] which results in increased expression of LDHA protein] (PMID 36336208)
- [Fulvestrant co-treated with the compound] results in decreased expression of MAD2L1 mRNA (PMID 19016759)
- [benzyloxycarbonylleucyl-leucyl-leucine aldehyde co-treated with the compound] results in decreased degradation of MAF1 protein (PMID 31645432)
- Cycloheximide inhibits the reaction [the compound results in increased expression of MAF1 protein] (PMID 31645432)
- the compound results in increased expression of and results in decreased phosphorylation of MAF1 protein (PMID 31645432)
- [the compound inhibits the reaction [MTOR protein binds to RPTOR protein]] which results in increased expression of MAP1LC3A protein alternative form (PMID 21742779)
- [bisphenol A co-treated with the compound] results in increased lipidation of MAP1LC3B protein (PMID 34281243)
- Curcumin inhibits the reaction [the compound results in increased expression of MAP1LC3B protein] (PMID 36640941)
- PRKD2 protein affects the reaction [the compound results in increased lipidation of MAP1LC3B protein] (PMID 37951334)
- the compound inhibits the reaction [honokiol results in increased lipidation of MAP1LC3B protein] (PMID 33550458)
- the compound promotes the reaction [2,4,4'-trichlorobiphenyl results in increased cleavage of MAP1LC3B protein] (PMID 29518472)
- the compound promotes the reaction [2,5,2',5'-tetrachlorobiphenyl results in increased cleavage of MAP1LC3B protein] (PMID 29518472)
- the compound promotes the reaction [Artesunate results in increased lipidation of MAP1LC3B protein] (PMID 33002460)
- the compound promotes the reaction [Caffeine results in increased cleavage of MAP1LC3B protein] (PMID 30555576)
- the compound promotes the reaction [Curcumin results in increased lipidation of MAP1LC3B protein] (PMID 34634291)
- the compound promotes the reaction [hydroquinone results in increased lipidation of MAP1LC3B protein] (PMID 37148176)
- the compound promotes the reaction [Particulate Matter results in increased expression of MAP1LC3B protein] (PMID 35872226)
- the compound promotes the reaction [Sevoflurane results in increased lipidation of MAP1LC3B protein] (PMID 35472370)
- the compound promotes the reaction [TNF protein results in increased expression of and results in increased lipidation of MAP1LC3B protein] (PMID 31676321)
- [7-hydroxystaurosporine co-treated with the compound] results in decreased expression of MAP2K1 protein (PMID 15767555)
- [7-hydroxystaurosporine co-treated with the compound] results in decreased phosphorylation of MAP2K1 protein (PMID 15767555)
- [7-hydroxystaurosporine co-treated with the compound] results in decreased phosphorylation of MAP2K2 protein (PMID 15767555)
- [7-hydroxystaurosporine co-treated with the compound] results in decreased phosphorylation of MAPK1 protein (PMID 15767555)
- AG 1879 inhibits the reaction [the compound results in increased phosphorylation of MAPK1 protein] (PMID 19151764)
- Arsenic Trioxide inhibits the reaction [the compound results in increased phosphorylation of MAPK1 protein] (PMID 24392034, 25758096)
- the compound inhibits the reaction [Cadmium Chloride results in increased phosphorylation of and results in increased activity of MAPK1 protein] (PMID 21984483)
- the compound inhibits the reaction [Cadmium Chloride results in increased phosphorylation of MAPK1 protein] (PMID 26046303)
- [the compound results in increased activity of PPP2CA protein] inhibits the reaction [Cadmium Chloride results in increased phosphorylation of MAPK1 protein] (PMID 26046303)
- [7-hydroxystaurosporine co-treated with the compound] results in decreased phosphorylation of MAPK3 protein (PMID 15767555)
- AG 1879 inhibits the reaction [the compound results in increased phosphorylation of MAPK3 protein] (PMID 19151764)
- Arsenic Trioxide inhibits the reaction [the compound results in increased phosphorylation of MAPK3 protein] (PMID 24392034, 25758096)
- the compound inhibits the reaction [Cadmium Chloride results in increased phosphorylation of and results in increased activity of MAPK3 protein] (PMID 21984483)
- the compound inhibits the reaction [Cadmium Chloride results in increased phosphorylation of MAPK3 protein] (PMID 26046303)
- [the compound results in increased activity of PPP2CA protein] inhibits the reaction [Cadmium Chloride results in increased phosphorylation of MAPK3 protein] (PMID 26046303)
- [7-hydroxystaurosporine co-treated with the compound] results in increased phosphorylation of MAPK8 protein (PMID 15767555)
- pyrazolanthrone inhibits the reaction [[the compound co-treated with 7-hydroxystaurosporine] results in increased phosphorylation of MAPK8 protein] (PMID 15767555)
- the compound results in decreased expression of and results in decreased cleavage of MAPT protein (PMID 33124469)
- the compound inhibits the reaction [TP73 protein results in increased expression of MBNL2 mRNA] (PMID 21245298)
- [7-hydroxystaurosporine co-treated with the compound] results in decreased expression of MCL1 protein (PMID 15767555)
- benzyloxycarbonylleucyl-leucyl-leucine aldehyde inhibits the reaction [the compound inhibits the reaction [[[sodium arsenite results in increased abundance of Arsenic] which co-treated with Benzo(a)pyrene] results in increased expression of MCL1 protein]] (PMID 32802178)
- MCL1 protein inhibits the reaction [the compound inhibits the reaction [[[ABT-737 co-treated with Benzo(a)pyrene] co-treated with [sodium arsenite results in increased abundance of Arsenic]] results in decreased cleavage of PARP1 protein]] (PMID 32802178)
- [the compound co-treated with Arsenic Trioxide] results in decreased expression of MCL1 protein (PMID 25758096)

Compound: Sirolimus (MeSH D020123)
